Ortholog: phycobilisome rod-core linker protein
KEGG ortholog K02290
Symbol: cpcG

Pathways
- Photosynthesis - antenna proteins (map00196)
- Metabolic pathways (map01100)

Functional classification
- KEGG Orthology (KO) > Brite Hierarchies > Protein families: metabolism > Photosynthesis proteins
- Photosynthesis proteins > Antenna proteins > Phycobilisome - Cyanobacteria, Red alga [OT] > Phycocyanin (PC)

Genes in model organisms
- Synechocystis sp. PCC 6803: cpcG
